Reaction: 4 2,2'-azino-bis-(3-ethylbenzothiazoline-6-sulfonate) radical + 2 H2O (WATER) = 4 2,2'-azino-bis-(3-ethylbenzothiazoline-6-sulfonate) (MNXM14106) + O2 (MNXM735438)
Not balanced or not checked.
Compounds:
- 2,2'-azino-bis-(3-ethylbenzothiazoline-6-sulfonate) radical (named as in the source reaction)
- H2O (WATER; mnx:WATER), H2O, charge 0, SMILES [H]O[H]
- 2,2'-azino-bis-(3-ethylbenzothiazoline-6-sulfonate) (MNXM14106; metacycM:CPD-12796), C18H16N4O6S4, charge -2, SMILES CCN1C2=C(C=C(S(=O)(=O)[O-])C=C2)S/C1=N\N=C1\SC2=C(C=CC(S(=O)(=O)[O-])=C2)N1CC
- O2 (MNXM735438; chebi:15379), O2, charge 0, SMILES O=O

The same reaction in each source database:
- MetaCyc: 4 2,2'-azino-bis-(3-ethylbenzothiazoline-6-sulfonate) + dioxygen + 4 H+ => 4 2,2'-azino-bis-(3-ethylbenzothiazoline-6-sulfonate) radical cation + 2 H2O

Names: laccase
EC numbers: 1.10.3.2 (laccase)
Source identifiers: MetaCyc RXN-21232
MetaNetX MNXR192978
